Reaction catalysed:
- [PQQ precursor protein] + S-adenosyl-L-methionine = E-Y cross-linked-[PQQ precursor protein] + 5'-deoxyadenosine + L-methionine + H(+)
Rhea reactions: [PQQ precursor protein] + S-adenosyl-L-methionine = E-Y cross-linked-[PQQ precursor protein] + 5'-deoxyadenosine + L-methionine + H(+) (RHEA:56836)
Cofactors recorded on its proteins: [4Fe-4S] cluster (49)
Pathways recorded on its proteins:
- Cofactor biosynthesis; pyrroloquinoline quinone biosynthesis (49)

Swiss-Prot proteins (49 in 49 organisms):
- Acinetobacter baumannii (strain AB0057): pqqE (B7I6M8)
- Acinetobacter baumannii (strain AB307-0294): pqqE (B7H2Y0)
- Acinetobacter baumannii (strain ACICU): pqqE (B2I0I5)
- Acinetobacter baumannii (strain AYE): pqqE (B0V494)
- Acinetobacter baumannii (strain SDF): pqqE (B0VQD7)
- Acinetobacter baylyi (strain ATCC 33305 / BD413 / ADP1): pqqE (Q6F9I9)
- Acinetobacter calcoaceticus: pqqE (P07782)
- Azotobacter vinelandii (strain DJ / ATCC BAA-1303): pqqE (C1DEW5)
- Bradyrhizobium diazoefficiens (strain JCM 10833 / BCRC 13528 / IAM 13628 / NBRC 14792 / USDA 110): pqqE (Q89FG1)
- Ectopseudomonas mendocina (strain ymp) (Pseudomonas mendocina): pqqE (A4XTR4)
- Erwinia tasmaniensis (strain DSM 17950 / CFBP 7177 / CIP 109463 / NCPPB 4357 / Et1/99): pqqE (B2VL10)
- Gluconobacter oxydans (strain 621H) (Gluconobacter suboxydans): pqqE (Q9L3B0)
- Granulibacter bethesdensis (strain ATCC BAA-1260 / CGDNIH1): pqqE (Q0BQS8)
- Klebsiella pneumoniae: pqqE (P27507)
- Klebsiella pneumoniae subsp. pneumoniae (strain ATCC 700721 / MGH 78578): pqqE (A6T9H2)
- Klebsiella variicola (strain 342) (Klebsiella pneumoniae): pqqE (B5XX58)
- Kluyvera intermedia (Enterobacter intermedius): pqqE (P59748)
- Methylobacterium nodulans (strain LMG 21967 / CNCM I-2342 / ORS 2060): pqqE (B8ITV7)
- Methylobacterium radiotolerans (strain ATCC 27329 / DSM 1819 / JCM 2831 / NBRC 15690 / NCIMB 10815 / 0-1): pqqE (B1LUE7)
- Methylobacterium sp. (strain 4-46): pqqE (B0UE13)
- Methylocella silvestris (strain DSM 15510 / CIP 108128 / LMG 27833 / NCIMB 13906 / BL2): pqqE (B8ENI9)
- Methylococcus capsulatus (strain ATCC 33009 / NCIMB 11132 / Bath): pqqE (Q608P0)
- Methylorubrum extorquens (strain ATCC 14718 / DSM 1338 / JCM 2805 / NCIMB 9133 / AM1) (Methylobacterium extorquens): pqqE (P71517)
- Methylorubrum extorquens (strain CM4 / NCIMB 13688) (Methylobacterium extorquens): pqqE (B7KXC6)
- Methylorubrum extorquens (strain PA1) (Methylobacterium extorquens): pqqE (A9W3R0)
- Methylorubrum populi (strain ATCC BAA-705 / NCIMB 13946 / BJ001) (Methylobacterium populi): pqqE (B1ZIB2)
- Pseudescherichia vulneris (Escherichia vulneris): pqqE (Q01060)
- Pseudomonas aeruginosa (strain ATCC 15692 / DSM 22644 / CIP 104116 / JCM 14847 / LMG 12228 / 1C / PRS 101 / PAO1): pqqE (Q9I2C0)
- Pseudomonas aeruginosa (strain LESB58): pqqE (B7VAB6)
- Pseudomonas aeruginosa (strain UCBPP-PA14): pqqE (Q02LD6)
- Pseudomonas fluorescens (strain ATCC BAA-477 / NRRL B-23932 / Pf-5): pqqE (Q4K4U8)
- Pseudomonas putida (strain ATCC 47054 / DSM 6125 / CFBP 8728 / NCIMB 11950 / KT2440): pqqE (Q88QV8)
- Pseudomonas putida (strain ATCC 700007 / DSM 6899 / JCM 31910 / BCRC 17059 / LMG 24140 / F1): pqqE (A5VXG4)
- Pseudomonas savastanoi pv. phaseolicola (strain 1448A / Race 6) (Pseudomonas syringae pv. phaseolicola (strain 1448A / Race 6)): pqqE (Q48CT3)
- Pseudomonas syringae pv. syringae (strain B728a): pqqE (Q4ZMC1)
- Pseudomonas syringae pv. tomato (strain ATCC BAA-871 / DC3000): pqqE (Q88A84)
- Rahnella aquatilis: pqqE (O33506)
- Rhizobium meliloti (strain 1021) (Ensifer meliloti) (Sinorhizobium meliloti): pqqE (Q9EXU8)
- Rhodopseudomonas palustris (strain ATCC BAA-98 / CGA009): pqqE (Q6N8F3)
- Ruegeria pomeroyi (strain ATCC 700808 / DSM 15171 / DSS-3) (Silicibacter pomeroyi): pqqE (Q5LTB4)
- Streptomyces rochei (Streptomyces parvullus): pqqE (P59749)
- Xanthomonas campestris pv. campestris (strain 8004): pqqE (Q4UXI4)
- Xanthomonas campestris pv. campestris (strain ATCC 33913 / DSM 3586 / NCPPB 528 / LMG 568 / P 25): pqqE (Q8P6M7)
- Xanthomonas campestris pv. campestris (strain B100): pqqE (B0RQ25)
- Xanthomonas citri pv. citri (strain 306): pqqE (Q8PHY1)
- Xanthomonas euvesicatoria pv. vesicatoria (strain 85-10) (Xanthomonas campestris pv. vesicatoria): pqqE (Q3BQI4)
- Xanthomonas oryzae pv. oryzae (strain KACC10331 / KXO85): pqqE (Q5H234)
- Xanthomonas oryzae pv. oryzae (strain MAFF 311018): pqqE (Q2P4Y9)
- Xanthomonas oryzae pv. oryzae (strain PXO99A): pqqE (B2SSW3)

This is EC 1.21.98.4, PqqA peptide cyclase.
Class: Oxidoreductases (EC 1.-.-.-) > Catalyzing the reaction X-H + Y-H = 'X-Y' (EC 1.21.-.-) > With other, known acceptors (EC 1.21.98.-)
Comments:
- This bacterial enzyme, which is a member of the radical SAM protein family, catalyzes the formation of a C-C bond between C-4 of glutamate and C-3 of tyrosine residues of the PqqA protein (which are separated by three amino acid residues).
- This is the first enzymic step in the biosynthesis of the bacterial enzyme cofactor pyrroloquinoline quinone (PQQ).
- The reaction is dependent on the presence of flavodoxin and the accessory protein PqqD.
